# Leucomycin A6
KEGG compound C14059

Properties:
* Formula: C40H65NO15
* Exact mass: 799.4354
* Mol weight: 799.94

Classification:
* Lipids > PK  Polyketides > PK04 Macrolides and lactone polyketides

Cross-references:
* CAS: 18361-48-3
* PubChem: 854297
* ChEBI: 34816
* KNApSAcK: C00018744
* J-GLOBAL: J991A
